# 5,6-dihydrothymine:NADP+ oxidoreductase
KEGG reaction R01415

Equation
(R)-5,6-Dihydrothymine + NADP+ <=> Thymine + NADPH + H+

Compounds
NADPH (C00005, C21H30N7O17P3)
NADP+ (C00006, C21H29N7O17P3)
H+ (C00080, H)
Thymine (C00178, C5H6N2O2)
(R)-5,6-Dihydrothymine (C21028, C5H8N2O2)

Substrate-product pairs
NADPH / NADP+ (RC00001)
Thymine / (R)-5,6-Dihydrothymine (RC00123)

Pathways
Pyrimidine metabolism (map00240)
Metabolic pathways (map01100)

Modules
Pyrimidine degradation, uracil => beta-alanine, thymine => 3-aminoisobutanoate (M00046)

Enzymes
dihydropyrimidine dehydrogenase (NADP+) (EC 1.3.1.2)

Orthologs
dihydropyrimidine dehydrogenase (NADP+) (DPYD, K00207): human DPYD; Arabidopsis PYD1

Cross-references
RHEA: 58287
